Pathway: N-acetylneuraminate degradation
Organism: Shigella boydii serotype 18 (strain CDC 3083-94 / BS512)

Class: Amino-sugar metabolism

Sub-pathway: D-fructose 6-phosphate from N-acetylneuraminate
Step 1 of 5: N-acetylneuraminate lyase, gene nanA (SbBS512_E3551), UniProt B2U1V9, EC 4.1.3.3
  aceneuramate = aldehydo-N-acetyl-D-mannosamine + pyruvate [RHEA:23296]
  Location: Cytoplasm
  Evidence for the pathway: by sequence model
Step 2 of 5: N-acetylmannosamine kinase, gene nanK (SbBS512_E3554), UniProt B2U1W2, EC 2.7.1.60
  an N-acyl-D-mannosamine + ATP = an N-acyl-D-mannosamine 6-phosphate + ADP + H(+) [RHEA:23832]
  Evidence for the pathway: by sequence model
Step 3 of 5: N-acetylmannosamine-6-phosphate 2-epimerase, gene nanE (SbBS512_E3553), UniProt B2U1W1, EC 5.1.3.9
  an N-acyl-D-mannosamine 6-phosphate => an N-acyl-D-glucosamine 6-phosphate [RHEA:23932]
  aldehydo-N-acetyl-D-mannosamine 6-phosphate => N-acetyl-D-glucosamine 6-phosphate [RHEA:25257]
  Evidence for the pathway: by sequence model
Step 5 of 5: Glucosamine-6-phosphate deaminase, gene nagB (SbBS512_E0573), UniProt B2TU53, EC 3.5.99.6
  alpha-D-glucosamine 6-phosphate + H2O = beta-D-fructose 6-phosphate + NH4(+) [RHEA:12172]
  Regulation: Allosterically activated by N-acetylglucosamine 6-phosphate (GlcNAc6P).
  Evidence for the pathway: by sequence model
